MNXR199413: beta-N-acetylhexosaminidase

Reaction: a peptidoglycan with N-acetyl-beta-D-glucosamine at the reducing end (MNXM1562890) + a peptidoglycan with N-acetylmuramoyl-pentapeptide at the non-reducing end (MNXM1563020) = a peptidoglycan (MNXM732317) + H2O (WATER)
Mass and charge balanced.
EC numbers: 3.2.1.52 (beta-N-acetylhexosaminidase)

The same reaction in each source database:
- MetaCyc RXN-22591: a peptidoglycan + H2O => a peptidoglycan with N-acetyl-beta-D-glucosamine at the reducing end + a peptidoglycan with N-acetylmuramoyl-pentapeptide at the non-reducing end
